Biosynthesis of E-series 18(R)-resolvins

Organism: Homo sapiens
Source: Reactome R-HSA-9023661; GO: long-chain fatty acid biosynthetic process (GO:0042759)

Parent pathway: Biosynthesis of EPA-derived SPMs

Eicosapentaenoic acid (EPA), a major ω-3 polyunsaturated fatty acid (PUFA) found in fish oil is the source of E-series resolvins, one of the specialized proresolving mediators (SPMs) that show potent anti-inflammatory and pro-resolving actions (Molfino et al. 2017, Calder 2017). The initial transformation of EPA can be mediated by either cytochrome P450s or aspirin-acetylated cyclooxygenase-2, resulting in 18(R)- and 18(S)-stereospecific E-resolvins. Combinations of oxidation, reduction and hydrolysis reactions determine the type of E-resolvin formed (RvE1, RvE2 or RvE3) (Serhan & Petasis 2011). Aspirin acetylation of cyclooxygenase isoforms results in changed activities. Acetylation of cyclooxygenase-1 results in its inhibition and thereby halting production of inflammatory mediators. However, acetylation of cyclooxygenase-2 transforms its enzyme activity from a cyclooxygenase to a lipoxygenase, thereby blocking prostaglandin biosynthesis and, additionally, initiating the production of SPMs (Arita et al. 2005, Kyriakopoulos et al. 2017). The biosynthesis of 18(R) E-resolvins is described here.
References, PMID: 28694914, 28573063, 16112645, 21766791, 28900017

Steps in order:

Reaction 1: GPX4-2 reduces 18(R)-HpEPE to 18(R)-HEPE
In PMNs, cytosolic phospholipid hydroperoxide glutathione peroxidase (GPX4 isoform 2, GPX4-2) (Yagi et al. 1996) is a likely candidate for the reduction of organic hydroperoxides such as 18(R)-HpEPE to 18(R)-hydroxyeicosapentaenoic acid (18(R)-HEPE) (Han et al. 2013) using glutathione (GSH) as an electron donor (Brigelius-Flohe & Maiorino 2013).
Inputs: 2 GSH + 18(R)-HpEPE
Outputs: GSSG + H2O + 18(R)-HEPE
Location: cytosol
Catalyst: GPX4-2, phospholipid-hydroperoxide glutathione peroxidase activity (EC 1.11.1.12)
Where:
  GSH = glutathionate(1-)
  18(R)-HpEPE = (5Z,8Z,11Z,14Z,16E,18R)-18-hydroperoxyicosapentaenoic acid
  GSSG = glutathione disulfide(2-)
References, PMID: 24170573, 23201771, 8605014
Follows, from another pathway: Ac-PTGS2 dimer oxidises EPA to 18(R)-HpEPE or 18(S)-HpEPE (in Biosynthesis of EPA-derived SPMs)
Next: step 2, step 7

Reaction 2: ALOX5 oxidises 18(R)-HEPE to 5(S)-Hp-18(R)-HEPE
Unlike resolvin E3, which is biosynthesised in eosinophils or resident macrophages via the 15-lipoxygenase (ALOX15) pathway, resolvins E1 and E2 are biosynthesised by neutrophils via the 5-lipoxygenase pathway. In neutrophils, ALOX5 oxidises 18(R)-hydroxyeicosapentaenoic acid (18(R)-HEPE) to 5(R)-hydroperoxy-18(R)-hydroxyeicosapentaenoic acid (5(R)-Hp-18(R)-HEPE) (Tjonahen et al. 2006, Oh et al. 2012).
Inputs: O2 + 18(R)-HEPE
Outputs: 5(S)-Hp-18(R)-HEPE
Location: cytosol
Catalyst: ALOX5(1-674), oxidoreductase activity, acting on single donors with incorporation of molecular oxygen (EC 1.13)
Where:
  5(S)-Hp-18(R)-HEPE = 5(S)-hydroperoxy-18(R)-hydroxy-(6E,8Z,11Z,14Z,16E)-icosapentaenoate
References, PMID: 17114001, 22450811
Next: step 6, step 3

Reaction 3: ALOX5 oxidises 5(S)-Hp-18(R)-HEPE to 5S,6S-epoxy-18(R)-HEPE
In neutrophils, 5-lipoxygenase (ALOX5) can mediate the insertion of molecular oxygen into 5(S)-hydroperoxy-18(R)-hydroxyeicosapentaenoic acid (5(S)-Hp-18(R)-HEPE) to form 5S,6S-epoxy-18(R)-HEPE which is essential for 18(R)-resolvin E1 biosynthesis (Tjonahen et al. 2006, Oh et al. 2012).
Inputs: 5(S)-Hp-18(R)-HEPE + O2
Outputs: 5S,6S-epoxy-18(R)-HEPE
Location: cytosol
Catalyst: ALOX5(1-674), oxidoreductase activity, acting on single donors with incorporation of molecular oxygen (EC 1.13)
Where:
  5S,6S-epoxy-18(R)-HEPE = 5S(6)-epoxy-18(R)-HEPE
References, PMID: 17114001, 22450811
Next: step 4

Reaction 4: LTA4H:Zn2+ hydrolyses 5S,6S-epoxy-18(R)-HEPE to 18(R)-RvE1
Leukotriene A4 hydrolase (LTA4H) is a monomeric, soluble enzyme that uses a Zn2+ cofactor to catalyse the hydrolysis of the allylic epoxide leukotriene A4 (LTA4) (McGee & Fitzpatrick 1985). LTA4H can also catalyse the hydrolysis of 5S,6S-epoxy-18(R)-HEPE to the 18(R) stereoisomer of resolvin E1 (18(R)-RvE1) (Oh et al. 2011). The E-resolvins are antiinflammatory, pro-resolving, and non-phlogistic (that is, they mediate the clearance of leukocytes without eliciting an inflammatory response) (Serhan et al. 2008).
Inputs: 5S,6S-epoxy-18(R)-HEPE + H2O
Outputs: 18(R)-RvE1
Location: cytosol
Catalyst: LTA4H:Zn2+, epoxide hydrolase activity (EC 3.3.2.10)
Where:
  18(R)-RvE1 = resolvin E1(1-)
  LTA4H:Zn2+ = complex of LTA4H, Zn2+
References, PMID: 21206090, 18437155, 2995393
Next: step 5

Reaction 5: 18(R)-RvE1, E2 and E3 translocate from cytosol to extracellular region
To produce their pro-resolving effects, 18(R)-RvE1, E2 and E3 are released into the exudate of local inflammation sites (Serhan et al. 2000). The mechanism of translocation is unknown.
Inputs: 18(R)-RvE1,E2,E3 [cytosol]
Outputs: 18(R)-RvE1,E2,E3 [extracellular region]
Where:
  18(R)-RvE1,E2,E3 = any of 18(R)-RvE1, 18(R)-RvE2, 18(R)-RvE3
  18(R)-RvE2 = resolvin E2(1-)
  18(R)-RvE3 = (18R)-resolvin E3
References, PMID: 11034610
Leads on, in another pathway, to: CMKLR1 binds Resolvin E1 (in Class A/1 (Rhodopsin-like receptors))

Reaction 6: 5-HEDH dehydrogenates 5(S)-Hp-18(R)-HEPE to 18(R)-RvE2
An unknown dehydrogenase reduces 5(S)-hydroperoxy-18(R)-hydroxyeicosapentaenoic acid (5(S)-Hp-18(R)-HEPE) into the 18(R) stereoisomer of resolvin E2 (18(R)-RvE2). The unknown enzyme may be 5-hydroxyeicosanoid dehydrogenase (5-HEDH) or one similar to this (Patel et al. 2009). Human neutrophils biosynthesise RvE2 in greater amounts than RvE1, suggesting a significant role for RvE2 (Tjonahen et al. 2006, Oh et al. 2012).
Inputs: 5(S)-Hp-18(R)-HEPE + AH2
Outputs: A + 18(R)-RvE2 + H2O
Location: cytosol
Catalyst: 5-hydroxyeicosanoid dehydrogenase, NADPH dehydrogenase activity (EC 1.6.99.1)
Where:
  AH2 = hydrogen donor
  A = hydrogen acceptor
References, PMID: 17114001, 19164464, 22450811

Reaction 7: ALOX15 oxidises 18(R)-HEPE to 18(R)-RvE3
Unlike resolvins E1 and E2, both of which are biosynthesised by neutrophils via the 5-lipoxygenase pathway, resolvin E3 (RvE3) is biosynthesised in eosinophils or resident macrophages via the 15-lipoxygenase (ALOX15) pathway. 18(R)-hydroxyeicosapentaenoic acid (18(R)-HEPE) is oxidised by ALOX15 (possibly through C13-hydrogen abstraction) into a number of dihydroxy-HEPEs including 17(R),18(R)-diHEPE (18(R)-RvE3) (Isobe et al. 2012, Isobe et al. 2013).
Inputs: O2 + 18(R)-HEPE
Outputs: 18(R)-RvE3
Location: cytosol
Catalyst: ALOX15, arachidonate 15-lipoxygenase activity (EC 1.13.11.33)
References, PMID: 23293324, 22275352

Participating genes (4): ALOX15, ALOX5, GPX4, LTA4H